Reaction: Phosphatidic acid (homo sapiens) (MNXM1107824) + Dihomo-Gamma-Linolenoyl Ethanolamide (MNXM744690) = 1-Dihomo-Linolenoylglycerophosphoethanolamine (20:3, Delta 8, 11, 14) (MNXM744828) + H2O (WATER)
Not balanced or not checked.
Compounds:
- Phosphatidic acid (homo sapiens) (MNXM1107824; biggM:pa_hs), C5H5O8P*2, charge -2, SMILES [*]C(=O)OCC(COP(=O)([O-])[O-])OC([*])=O
- Dihomo-Gamma-Linolenoyl Ethanolamide (MNXM744690; biggM:diholineth), C22H39NO2, charge 0, SMILES CCCCC/C=C/C/C=C/C/C=C/CCCCCCC(=O)NCCO
- 1-Dihomo-Linolenoylglycerophosphoethanolamine (20:3, Delta 8, 11, 14) (MNXM744828; biggM:pedh203_hs), C25H46NO7P, charge 0, SMILES CCCCC/C=C\C/C=C\C/C=C\CCCCCCC(=O)OCC(O)COP(=O)([O-])OCC[NH3+]
- H2O (WATER; mnx:WATER), H2O, charge 0, SMILES [H]O[H]

The same reaction in each source database:
- BiGG: Phosphatidic acid (homo sapiens) + Dihomo-Gamma-Linolenoyl Ethanolamide = H2O H2O + 1-Dihomo-Linolenoylglycerophosphoethanolamine (20:3, Delta 8, 11, 14)

Names: Formation of Dihomo-Gamma-Linolenoyl Ethanolamide

Source identifiers: BiGG DIHOLINETH
MetaNetX MNXR155833
